SLC6A6: innate immunity interactions
Curated in InnateDB. Organism: Homo sapiens.

SLC6A6 interacts with EGR1 (physical association; SLC6A6 dna). chromatin immunoprecipitation assay, prostate cancer cell line, PMID 19032775